A drug

## Properties
- Formula: C16H19ClN2O. C4H4O4
- Exact mass: 406.1296
- Mol weight: 406.86

## Efficacy
- Antiallergic, H1 receptor antagonist

## Diseases
- Allergic rhinitis

## Targets
- HRH1

## Pathways of the targets
- Neuroactive ligand-receptor interaction (hsa04080)
- Inflammatory mediator regulation of TRP channels (hsa04750)

## Interactions
- Drug interaction

## Class
- Anti-allergic agent
- DG01557  Histamine receptor antagonist
- DG01482  Histamine receptor H1 antagonist

This drug is Carbinoxamine maleate (JAN/USP).
KEGG drug D01336
Also called: Clistin (TN); Karbinal er (TN)

## Classification
- Anatomical Therapeutic Chemical (ATC) classification > R RESPIRATORY SYSTEM > R06 ANTIHISTAMINES FOR SYSTEMIC USE > R06A ANTIHISTAMINES FOR SYSTEMIC USE > R06AA Aminoalkyl ethers > R06AA08 Carbinoxamine
- USP drug classification > Respiratory Tract/Pulmonary Agents > Antihistamines > Histamine (H1) Receptor Antagonists, Sedating > Carbinoxamine
- Classification of Japanese OTC drugs > Agents for otolaryngologic use > 69 Oral medicine for nasal inflammation
- Risk category of Japanese OTC drugs > Second-class OTC drugs > Inorganic and organic chemicals > Carbinoxamine
- Drug groups > Anti-allergic agent > DG01557  Histamine receptor antagonist > DG01482  Histamine receptor H1 antagonist > DG01095  Carbinoxamine
- Drug classes > Anti-allergic agent > DG01482  Histamine receptor H1 antagonist
- Target-based classification of drugs > G Protein-coupled receptors > Rhodopsin family > Histamine > HRH1

## Comment
- ATC code: R06AA08
- Chemical structure group: DG01095
- Product (DG01095): D01336<US>

## Cross-references
- CAS: 3505-38-2
- PubChem: 7848399
- LigandBox: D01336
- NIKKAJI: J383.157D
